L-methionine biosynthesis via salvage pathway in Saccharomyces cerevisiae (strain JAY291) (Baker's yeast)

Class: Amino-acid biosynthesis

Sub-pathway: L-methionine from S-methyl-5-thio-alpha-D-ribose 1-phosphate
Step 1 of 6: Methylthioribose-1-phosphate isomerase, gene MRI1, UniProt C7GXT0, EC 5.3.1.23
  5-(methylsulfanyl)-alpha-D-ribose 1-phosphate = 5-(methylsulfanyl)-D-ribulose 1-phosphate [RHEA:19989]
  Location: Cytoplasm. Nucleus
  Evidence for the pathway: by sequence model
Step 2 of 6: Methylthioribulose-1-phosphate dehydratase, gene MDE1, UniProt C7GKY0, EC 4.2.1.109
  5-(methylsulfanyl)-D-ribulose 1-phosphate = 5-methylsulfanyl-2,3-dioxopentyl phosphate + H2O [RHEA:15549]
  Cofactors: Zn(2+)
  Location: Cytoplasm
  Function: Catalyzes the dehydration of methylthioribulose-1-phosphate (MTRu-1-P) into 2,3-diketo-5-methylthiopentyl-1-phosphate (DK-MTP-1-P).
  Evidence for the pathway: by sequence model
Step 3 of 6: Enolase-phosphatase E1, gene UTR4, UniProt C7GKE1, EC 3.1.3.77
  5-methylsulfanyl-2,3-dioxopentyl phosphate + H2O = 1,2-dihydroxy-5-(methylsulfanyl)pent-1-en-3-one + phosphate [RHEA:21700]
  Cofactors: Mg(2+)
  Location: Cytoplasm. Nucleus
  Evidence for the pathway: by sequence model
Step 4 of 6: Enolase-phosphatase E1, gene UTR4, UniProt C7GKE1, EC 3.1.3.77
  5-methylsulfanyl-2,3-dioxopentyl phosphate + H2O = 1,2-dihydroxy-5-(methylsulfanyl)pent-1-en-3-one + phosphate [RHEA:21700]
  Cofactors: Mg(2+)
  Location: Cytoplasm. Nucleus
  Evidence for the pathway: by sequence model
